MNXR202510: reaction in the MetaNetX namespace

Reaction: reduced [NADPH--hemoprotein reductase] (MNXM1090405) + O2 (MNXM735438) + decan-1-ol (MNXM8520) = oxidized [NADPH--hemoprotein reductase] (MNXM1090406) + 1,3-decanediol (MNXM1379533) + H2O (WATER)
Not balanced or not checked.
Compounds:
- reduced [NADPH--hemoprotein reductase] (MNXM1090405; rheaG:11964)
- O2 (MNXM735438; chebi:15379), O2, charge 0, SMILES O=O
- decan-1-ol (MNXM8520; chebi:28903), C10H22O, charge 0, SMILES CCCCCCCCCCO
- oxidized [NADPH--hemoprotein reductase] (MNXM1090406; rheaG:11965)
- 1,3-decanediol (MNXM1379533; chebi:195415), C10H22O2, charge 0, SMILES CCCCCCCC(O)CCO
- H2O (WATER; mnx:WATER), H2O, charge 0, SMILES [H]O[H]

The same reaction in each source database:
- Rhea 76755: decan-1-ol + reduced [NADPH--hemoprotein reductase] + O2 = 1,3-decanediol + oxidized [NADPH--hemoprotein reductase] + H2O + H(+)
